Protein: Anxa7 (annexin A7)
Species: Rattus norvegicus
Database: PhosphoSitePlus regulatory sites
Protein type: Calcium-binding; Lipid-binding; Motility/polarity/chemotaxis
UniProt: Q6IRJ7

Modified sites with a known effect (1):
- T261 phosphorylation: VLIEILCtRTNQEIR | domain Annexin | function: molecular association, regulation | protein binding: SNAP23 (induced); SNAP-25 (induced) | PMID 29196215
